Synthetic biology design principles enable efficient bioproduction of Heparosan with low molecular weight and low polydispersion index for the biomedical industry
Synthetic biology design principles enable efficient bioproduction of Heparosan with low molecular weight and low polydispersion index for the biomedical industry. Yadira Boada, et al. Synth Biol (Oxf). 2025;10(1). PMC12091141, F1

a. Heparosan production pathway from Glucosamine 6-phosphate (GlcN6P) and Glucose 1-phosphate (Glc1P). The pathway involves the uptake of UDP-GlcNAc for the production of the cell wall peptidoglycans, whereas UDP-GlcUA is consumed in the synthesis of teichoic acid, glycoproteins, proteoglycans, and polysaccharides. The panel also includes an extended metabolite biosensor (GlcNAc6p) for sensing UDP-GlcNAc. b. Heparosan polydispersity, where a beaker symbolizes the produced heparosan, with an explanation of the PDI formula provided. Additionally, two Mw distributions are depicted as examples: one with low PDI (dark blue curve), and another with high PDI (grey curve). The contrast between the distributions highlights the importance of achieving a low PDI for homogenous heparosan production. c. Control dynamic strategy applied to a generic metabolic pathway for converting precursors S1 and S2 into a target product through the action of enzyme E. S1 and S2 are also utilized for other cellular processes via enzymes E1 and E2, resulting in the generation of metabolites S3 and S4, respectively. Our strategy involves real-time sensing of precursors S1 and S2 while modulating the production of the opposite enzymes E2 and E1 through negative feedback loops to maintain a predefined balance between the precursors. This can ensure optimal production of a product despite using the precursors in other cellular processes

Text mining of the figure suggests these Homo sapiens genes: P4HB, PADI1, PDIA2, PAEP, PREP, PTPN22, ATP8A2, NAGK
